Organism: Chlamydia trachomatis serovar D (strain ATCC VR-885 / DSM 19411 / UW-3/Cx)

Member: 3-deoxy-D-manno-octulosonic acid transferase, gene waaA (CT_208), UniProt P0CE14, EC 2.4.99.12, 2.4.99.13, 2.4.99.14
  lipid IVA (E. coli) + CMP-3-deoxy-beta-D-manno-octulosonate = alpha-Kdo-(2->6)-lipid IVA (E. coli) + CMP + H(+) [RHEA:28066]
  alpha-Kdo-(2->6)-lipid IVA (E. coli) + CMP-3-deoxy-beta-D-manno-octulosonate = alpha-Kdo-(2->4)-alpha-Kdo-(2->6)-lipid IVA (E. coli) + CMP + H(+) [RHEA:28062]
  alpha-Kdo-(2->4)-alpha-Kdo-(2->6)-lipid IVA (E. coli) + CMP-3-deoxy-beta-D-manno-octulosonate = alpha-Kdo-(2->8)-alpha-Kdo-(2->4)-alpha-Kdo-(2->6)-lipid IVA (E. coli) + CMP + H(+) [RHEA:28154]
  Location: Cell inner membrane; Single-pass membrane protein; Cytoplasmic side

Pathway: LPS core biosynthesis (bacterial outer membrane biogenesis) in Chlamydia trachomatis serovar D (strain ATCC VR-885 / DSM 19411 / UW-3/Cx).
